Regulator: fentanyl
Type: chemical
Organism: Homo sapiens
Identifier: CHEBI:119915

Targets:
1. fentanyl (chemical) up-regulates the activity of OPRD1 by chemical activation. PMID 9686407
2. fentanyl (chemical) up-regulates the activity of OPRK1 by chemical activation. PMID 9686407
3. fentanyl (chemical) up-regulates the activity of OPRM1 by chemical activation. PMID 9686407